Pathway figure: TLR-mediated NFKB pathway has a negative effect on autophagy regulation.Mitochondrial dysfunction with increased ROS activates autophagy and the inflammasome
Paper: Autophagy and inflammation in ischemic stroke. Yun Mo, et al. Neural Regen Res. 2020 Aug;15(8):1388-1396. PMC7059569, F3
Text mining of the figure suggests these Homo sapiens genes: NFKB1, NFKB2, REL, RELA, RELB, MAPK14, MAPK3, MAPK8, MAPK11, MAPK13, MAPK12, MAPK1, MAPK9, MAPK10, MAK

Caption: The TLR-mediated NF-κB pathway has a negative effect on autophagy regulation.Mitochondrial dysfunction with increased ROS activates autophagy and the inflammasome. Upregulation of autophagy prevents an excessive inflammatory response by resisting the inflammasome. MAPK: Mitogen-activated protein kinase; NF-κB: nuclear factor-κB; ROS: reactive oxygen species; TLRs: membrane-associated toll-like receptors.
